# ADGRB
Organism: Homo sapiens
Source: CellChatDB complex, pathway

Members (9):
ADGRB1, ADGRB2, ADGRB3, C1QL1, C1QL2, C1QL3, C1QL4, RTN4R, TAX1BP3